# IFNLR1+IL10RB
Organism: Homo sapiens

Ligands in cell-cell communication lists:
- IFNL3 (Interferon lambda-3): listed by CellPhoneDB (via LIANA), CellPhoneDB v5, Cellinker (via LIANA), ICELLNET (via LIANA), LIANA consensus, OmniPath ligrecextra; Signaling by Interferon; ligand-receptor; PMID 12469119
- IFNL1 (Interferon lambda-1): listed by CellPhoneDB (via LIANA), Cellinker (via LIANA), ICELLNET (via LIANA), LIANA consensus, OmniPath ligrecextra; PMID 12469119
- IFNL2 (Interferon lambda-2): listed by CellPhoneDB (via LIANA), ICELLNET (via LIANA), LIANA consensus, OmniPath ligrecextra; PMID 12469119